EC 3.4.21.37: leukocyte elastase (BRENDA) (part 12 of 12)
Reaction: Hydrolysis of proteins, including elastin. Preferential cleavage Val-/- > Ala-/-
Names used in Rattus norvegicus: neutrophil elastase [Woods 2005, Matayoshi 2009, Hagiwara 2008, Jo 2008, Yang 2008, Kono 2008, Kumasaka 2008, Kurtagic 2009, Nakano 2009, Kawai 2010]

Protein in Oryctolagus cuniculus: studied in [Barrett 1981, Kapui 2003, Nakao 1987]; Japanese white rabbits [Nakamura 2007]
Natural substrates and products in Oryctolagus cuniculus: Elastin + H2O -> ? (involved in lung defense against bacterial infection, due to the ability of the enzyme to cleave cell surface proteins, body cells might also be damaged, involved in the etiology of emphysema, rheumatoid arthritis, psoriasis, and adult respiratory distress syndrome; product: protein cleaved at at least one location) [Nakao 1987]; neutrophils and the elastase thereof play a role in the progression of gut barrier dysfunction during acut alveolar hypoxia, inhibition of neutrophil elastase attenuates gut mucosal injury evoked by acute alveolar hypoxia in rabbits, overview [Nakamura 2007]
Substrates and products in Oryctolagus cuniculus: Elastin + H2O -> ? [Nakao 1987]; methoxysuccinyl-Ala-Ala-Pro-Val-4-nitroanilide + H2O -> methoxysuccinyl-Ala-Ala-Pro-Val + 4-nitroaniline [Nakao 1987]; N-methoxysuccinyl-Ala-Ala-Pro-Val-4-nitroanilide + H2O -> N-methoxysuccinyl-Ala-Ala-Pro-Val + 4-nitroaniline (highly specific synthetic substrate) [Nakamura 2007]
Inhibitors (-) in Oryctolagus cuniculus: SSR69071 [Kapui 2003]; 2-chloro-4-(1-hydroxyoctadecyl)benzoic acid (SC-39026) [Nakao 1987]; alpha-1-antitrypsin [Nakao 1987]; methoxysuccinyl-Ala-Ala-Pro-Val-chloromethylketone [Nakao 1987]
Ki in Oryctolagus cuniculus: 0.000058 mM for SSR69071 (pH 7.8) [Kapui 2003]; 0.000139 mM for ZD8321 (pH 7.8) [Kapui 2003]
Localisation in Oryctolagus cuniculus: extracellular [Nakamura 2007]
Source tissue in Oryctolagus cuniculus: polymorphonuclear cell [Barrett 1981]; leukocyte [Nakao 1987, Nakamura 2007]; neutrophil [Nakao 1987]; neutrophil (enzyme synthesis) [Nakamura 2007]; plasma [Nakamura 2007]
pH optimum in Oryctolagus cuniculus: 8 (assay at) [Nakamura 2007]
Temperature optimum in Oryctolagus cuniculus: 37 °C (assay at) [Nakamura 2007]
Names used in Oryctolagus cuniculus: neutrophil elastase [Nakamura 2007]

Protein in Cricetulus griseus: male Syrian golden hamsters infected with different strains of Pseudomonas aeruginosa [Melby 1985]; studied in [Nakao 1987]; with induced pulmonary hemorrhage [Uejima 1993]
Natural substrates and products in Cricetulus griseus: Elastin + H2O -> ? (involved in lung defense against bacterial infection, due to the ability of the enzyme to cleave cell surface proteins, body cells might also be damaged; product: protein cleaved at at least one location) [Melby 1985, Uejima 1993]; Elastin + H2O -> ? (involved in lung defense against bacterial infection, due to the ability of the enzyme to cleave cell surface proteins, body cells might also be damaged, involved in the etiology of emphysema, rheumatoid arthritis, psoriasis, and adult respiratory distress syndrome; product: protein cleaved at at least one location) [Nakao 1987]
Substrates and products in Cricetulus griseus: Elastin + H2O -> ? [Melby 1985, Nakao 1987, Uejima 1993]; succinyl-Ala-Ala-Ala-p-nitroanilide + H2O -> succinyl-Ala-Ala-Ala + p-nitroaniline [Melby 1985]; methoxysuccinyl-Ala-Ala-Pro-Val-4-nitroanilide + H2O -> methoxysuccinyl-Ala-Ala-Pro-Val + 4-nitroaniline [Nakao 1987, Uejima 1993]
Inhibitors (-) in Cricetulus griseus: diisopropyl fluorophosphates (almost complete inhibition) [Melby 1985]; EDTA (slight inhibition) [Melby 1985]; 2-chloro-4-(1-hydroxyoctadecyl)benzoic acid (SC-39026) [Nakao 1987]; 7-(4-chlorophenylsulfonyl-L-glutamyl)amino-5-methyl-2-iso-propylamino-4H-3,1-benzoxazin-4-one (TEI-5624, strong, highly specific inhibitor, prevents degradation of insoluble elastin by elastase, prevents pulmonary hemorrhage in animal model) [Uejima 1993]; 7-(4-chlorophenylsulfonyl-L-lysyl)amino-5-methyl-2-iso-propylamino-4H-3,1-benzoxazin-4-one (TEI-6344, strong, highly specific inhibitor, prevents degradation of insoluble elastin by elastase, prevents pulmonary hemorrhage in animal model) [Uejima 1993]
Ki in Cricetulus griseus: 0.000007 mM for 7-(4-chlorophenylsulfonyl-L-glutamyl)amino-5-methyl-2-iso-propylamino-4H-3,1-benzoxazin-4-one (pH 7.5, 37°C) [Uejima 1993]; 0.000016 mM for 7-(4-chlorophenylsulfonyl-L-lysyl)amino-5-methyl-2-iso-propylamino-4H-3,1-benzoxazin-4-one (pH 7.5, 37°C) [Uejima 1993]
Source tissue in Cricetulus griseus: granulocyte [Melby 1985]; lung (bronchoalveolar lavage fluid) [Melby 1985]; leukocyte [Nakao 1987]; neutrophil [Nakao 1987]; lung [Uejima 1993]; sputum [Uejima 1993]

Protein in Sus scrofa: studied in [Barrett 1981, Nakao 1987, Foligne 2009, Urdaci 2009, Akiyama 2010, Quintana-Hayashi 2017]
Natural substrates and products in Sus scrofa: Elastin + H2O -> ? (involved in lung defense against bacterial infection, due to the ability of the enzyme to cleave cell surface proteins, body cells might also be damaged, involved in the etiology of emphysema, rheumatoid arthritis, psoriasis, and adult respiratory distress syndrome; product: protein cleaved at at least one location) [Nakao 1987]
Substrates and products in Sus scrofa: Elastin + H2O -> ? [Nakao 1987]; methoxysuccinyl-Ala-Ala-Pro-Val-4-nitroanilide + H2O -> methoxysuccinyl-Ala-Ala-Pro-Val + 4-nitroaniline [Nakao 1987]
Inhibitors (-) in Sus scrofa: 2-chloro-4-(1-hydroxyoctadecyl)benzoic acid (SC-39026) [Nakao 1987]; serpin B1 [Foligne 2009, Urdaci 2009]; sivelestat sodium hydrate (a selective neutrophil elastase inhibitor. Its postischemic infusion protects against myocardial stunning in swine, overview) [Akiyama 2010]
Expression in Sus scrofa: up-regulated (enzyme expression is increased in colon of Brachyspira hyodysenteriae-infected pigs) [Quintana-Hayashi 2017]
Source tissue in Sus scrofa: polymorphonuclear cell [Barrett 1981]; leukocyte [Nakao 1987]; neutrophil [Nakao 1987, Foligne 2009, Akiyama 2010, Quintana-Hayashi 2017]; colon [Quintana-Hayashi 2017]
Names used in Sus scrofa: neutrophil elastase [Foligne 2009, Urdaci 2009, Akiyama 2010, Quintana-Hayashi 2017]

Protein in Bos taurus: studied in [Kurtagic 2009]
Substrates and products in Bos taurus: neutrophil elastase cleaves vascular endothelial growth factor, VEGF, to generate a VEGF fragment with altered activity. Recombinant human VEGF165 is a substrate for the enzyme. The neutrophil elastase-generated VEGF fragment shows significantly reduced binding to VEGF receptor 2 and heparin, yet retains the ability to bind to VEGF receptor 1. The VEGF fragment shows altered signaling in pulmonary artery endothelial cells compared with intact VEGF165, detailed overview. Substrate and product analysis by mass spectrometry. PDGF is also a substrate of neutrophil elastase, while TNFalpha and FGF2 are not [Kurtagic 2009]
Function in Bos taurus: malfunction (excessive neutrophil elastase activity and altered vascular endothelial growth factor signaling are independently in the development and progression of pulmonary emphysema) [Kurtagic 2009]
Source tissue in Bos taurus: aorta (aortic endothelial cells) [Kurtagic 2009]; artery (pulmonary artery endothelial cells) [Kurtagic 2009]; endothelial cell (pulmonary artery endothelial cells and aortic endothelial cells) [Kurtagic 2009]; lung (pulmonary artery endothelial cells) [Kurtagic 2009]
Subunits in Bos taurus: x * 29000, SDS-PAGE [Kurtagic 2009]
Molecular weight in Bos taurus: 29000 Da (x * 29000, SDS-PAGE) [Kurtagic 2009]
pH optimum in Bos taurus: 7.4 (assay at) [Kurtagic 2009]
Temperature optimum in Bos taurus: 37 °C (assay at) [Kurtagic 2009]
Names used in Bos taurus: neutrophil elastase [Kurtagic 2009]

Protein in Pseudomonas aeruginosa: studied in [Duvoix 2010]
Natural substrates and products in Pseudomonas aeruginosa: human SP-D protein + H2O -> SP-D protein peptide fragments (cleavage in the lungs of the cystic fibrosis human host, but not in helathy human hosts; product: cleavage product identification by N-terminal sequencing, overview) [Duvoix 2010]
Substrates and products in Pseudomonas aeruginosa: human SP-D protein + H2O -> SP-D protein peptide fragments (product: cleavage product identification by N-terminal sequencing, overview) [Duvoix 2010]; N-methoxysuccinyl-Ala-Ala-Pro-Val-4-nitroanilide + H2O -> N-methoxysuccinyl-Ala-Ala-Pro-Val + 4-nitroaniline [Duvoix 2010]
Inhibitors (-) in Pseudomonas aeruginosa: Ca2+ (inhibition of human SP-D protein cleavage at physiological concentrations) [Duvoix 2010]
Source tissue in Pseudomonas aeruginosa: the enzyme is commonly found in the bronchioalveolar lavage fluid of lungs of human cystic fibrosis patients, not of healthy human lungs [Duvoix 2010]
pH optimum in Pseudomonas aeruginosa: 7.5 (assay at) [Duvoix 2010]
Temperature optimum in Pseudomonas aeruginosa: 37 °C (assay at) [Duvoix 2010]
Names used in Pseudomonas aeruginosa: elastase [Duvoix 2010]

Protein in Canis lupus familiaris: studied in [Barrett 1981, Meng 2010]
Function in Canis lupus familiaris: malfunction (canine cyclic hematopoiesis, caused by a mutation of AP3B1 encoding the b3A subunit of adaptor protein complex L3, AP-3, and a model of human cyclic neutropenia and severe congenital neutropenia, is characterized by a periodic reduced neutrophil count and decreased neutrophil elastase enzymatic activity. Intracellular sorting/trafficking of neutrophil elastase in cyclic hematopoiesis dogs, neutrophils from cyclic hematopoiesis dogs accumulate large amounts of higher molecular weight elastase precursors compared to normal dogs, overview) [Meng 2010]
Localisation in Canis lupus familiaris: intracellular sorting/trafficking of neutrophil elastase in cyclic hematopoiesis dogs, neutrophils from cyclic hematopoiesis dogs accumulate large amounts of higher molecular weight elastase precursors compared to normal dogs, overview [Meng 2010]
Source tissue in Canis lupus familiaris: polymorphonuclear cell [Barrett 1981]; neutrophil (the mature, processed neutrophile elastase is a major component of neutrophil primary granules) [Meng 2010]
Post-translational modification in Canis lupus familiaris: neutrophile elastase is produced as a precursor protein and subjected to extensive modification and processing before it is stored as an active protease in neutrophil primary granules [Meng 2010]
Names used in Canis lupus familiaris: neutrophil elastase [Meng 2010]

Protein in Ovis aries: studied in [Junger 1992]
Natural substrates and products in Ovis aries: elastase in contrast to human elastase, may play a minor role in mediating tissue damage and organ failure [Junger 1992]
Substrates and products in Ovis aries: methoxysuccinyl-Ala-Ala-Pro-Val-4-nitroanilide + H2O -> ? [Junger 1992]
KM in Ovis aries: 1.82 mM for methoxysuccinyl-Ala-Ala-Pro-Val-4-nitroanilide (pH 7.4, 37°C) [Junger 1992]
kcat in Ovis aries: 16 s-1 for methoxysuccinyl-Ala-Ala-Pro-Val-4-nitroanilide (pH 7.4, 37°C) [Junger 1992]
Subunits in Ovis aries: 3 protein bands of 22000 Da, 24000 Da, and 25000 Da are detected by SDS-PAGE [Junger 1992]

Protein in Mesocricetus auratus: studied in [Hagio 2008]
Substrates and products in Mesocricetus auratus: N-methoxysuccinyl-Ala-Ala-Pro-Val-4-nitroanilide + H2O -> N-methoxysuccinyl-Ala-Ala-Pro-Val + 4-nitroaniline (highly specific synthetic substrate for neutrophil elastase) [Hagio 2008]
Inhibitors (-) in Mesocricetus auratus: sivelestat (i.e. N-[2-[4-(2,2-dimethyl-propionyloxy)phenylsulfonylamino]benzoyl]aminoacetatetetrahydrate or ONO-5046, specific neutrophil elastase inhibitor, intravenous infusion of sivelestat at 3 mg/kg/h 0-22 h after Streptococcus pneumoniae inoculation reduces the increase in neutrophil elastase activity) [Hagio 2008]
Source tissue in Mesocricetus auratus: bronchoalveolar lavage fluid [Hagio 2008]
Names used in Mesocricetus auratus: neutrophil elastase [Hagio 2008]

Protein in Mus musculus C57BL/6: C57BL/6 mice [Zhang 2007]
Natural substrates and products in Mus musculus C57BL/6: the enzyme digests microbes after phagocytosis in polymorphonuclear neutrophils, as well as extracellularly, but causes tissue damage and inflammation in the latter case, serine protease inhibitor 6-deficient Spi6 KO mice have increased neutrophil immunity to Pseudomonas aeruginosa, enzyme inhibitor Spi6 protects the cells from self-inflicted damage, the enzyme protects against Pseudomonas aeruginosa infection, overview [Zhang 2007]
Substrates and products in Mus musculus C57BL/6: N-methoxysuccinyl-Ala-Ala-Pro-Val-4-nitroanilide + H2O -> N-methoxysuccinyl-Ala-Ala-Pro-Val + 4-nitroaniline [Zhang 2007]

References:
[Barrett 1981] Barrett, A.J. Leukocyte elastase (1981), Methods Enzymol., 80, 581-588.
[Junger 1992] Junger, W.G.; Hallström, S.; Liu, F.C.; Redl, H.; Schlag, G. The enzymatic and release characteristics of sheep neutrophil elastase: a comparison with human neutrophil elastase (1992), Biol. Chem. Hoppe-Seyler, 373, 691-698.
[Kapui 2003] Kapui, Z.; Varga, M.; Urban-Szabo, K.; Mikus, E.; Szabo, T.; Szeredi, J.; Batori, S.; Finance, O.; Aranyi, P. Biochemical and pharmacological characterization of 2-(9-(2-piperidinoethoxy)-4-oxo-4H-pyrido[1,2-a]pyrimidin-2-yloxymethyl)-4 -(1-methylethyl)-6-methoxy-1,2-benzisothiazol-3(2H)-one-1,1-dioxide (SSR69071), a novel, orally active elastase inhibitor (2003), J. Pharmacol. Exp. Ther., 305, 451-459.
[Melby 1985] Melby, K.; Toews, G.B.; Pierce, A.K. Pulmonary elastase activity in response to Streptococcus pneumoniae and Pseudomonas aeruginosa (1985), Am. Rev. Respir. Dis., 131, 559-563.
[Nakao 1987] Nakao, A.; Partis, R.A.; Jung, G.P.; Mueller, R.A. SC-39026, a specific human neutrophil elastase inhibitor (1987), Biochem. Biophys. Res. Commun., 147, 666-674.
[Uejima 1993] Uejima, Y.; Kokubo, M.; Oshida, J.; Kawabata, H.; Kato, Y.; Fujii, K. 5-Methyl-4H-3,1-benzoxazin-4-one derivatives: specific inhibitors of human leukocyte elastase (1993), J. Pharmacol. Exp. Ther., 265, 516-523.
[Zhang 2007] Zhang, M.; Liu, N.; Park, S.M.; Wang, Y.; Byrne, S.; Murmann, A.E.; Bahr, S.; Peter, M.E.; Olson, S.T.; Belaaouaj, A.; Ashton-Rickardt, P.G. Serine protease inhibitor 6-deficient mice have increased neutrophil immunity to Pseudomonas aeruginosa (2007), J. Immunol., 179, 4390-4396.
[Woods 2005] Woods, D.E.; Cantin, A.; Cooley, J.; Kenney, D.M.; Remold-O'Donnell, E. Aerosol treatment with MNEI suppresses bacterial proliferation in a model of chronic Pseudomonas aeruginosa lung infection (2005), Pediatr. Pulmonol., 39, 141-149.
[Nakamura 2007] Nakamura, N.; Morisaki, H.; Suzuki, T.; Yajima, S.; Katori, N.; Kotake, Y.; Funakoshi, Y.; Kawabata, K.; Yamada, S.; Ishizaka, A.; Takeda, J. Inhibition of neutrophil elastase attenuates gut mucosal injury evoked by acute alveolar hypoxia in rabbits (2007), Shock, 28, 101-105.
[Matayoshi 2009] Matayoshi, H.; Hirata, T.; Yamashita, S.; Ishida, K.; Mizukami, Y.; Gondo, T.; Matsumoto, M.; Sakabe, T. Neutrophil elastase inhibitor attenuates hippocampal neuronal damage after transient forebrain ischemia in rats (2009), Brain Res., 1259, 98-106.
[Foligne 2009] Foligne, B.; Pot, B. Comment on "Some immunomodulatory effects of probiotic bacteria might be due to porcine neutrophil elastase inhibitor, a serpin present in MRS broth" [Immunol. Lett. (December) (in press) 1] (2009), Immunol. Lett., 122, 227-228.
[Urdaci 2009] Urdaci, M.C.; Sanchez, B. Some immunomodulatory effects of probiotic bacteria might be due to porcine neutrophil elastase inhibitor, a serpin present in MRS broth (2009), Immunol. Lett., 122, 99-100.
[Hagiwara 2008] Hagiwara, S.; Iwasaka, H.; Togo, K.; Noguchi, T. A neutrophil elastase inhibitor, sivelestat, reduces lung injury following endotoxin-induced shock in rats by inhibiting HMGB1 (2008), Inflammation, 31, 227-234.
[Jo 2008] Jo, Y.J.; Choi, H.S.; Jun, D.W.; Lee, O.Y.; Kang, J.S.; Park, I.G.; Jung, K.H.; Hahm, J.S. The effects of a new human leukocyte elastase inhibitor (recombinant guamerin) on cerulein-induced pancreatitis in rats (2008), Int. Immunopharmacol., 8, 959-966.
[Yang 2008] Yang, Y.L.; Huang, K.L.; Liou, H.L.; Chen, H.I. The involvement of nitric oxide, nitric oxide synthase, neutrophil elastase, myeloperoxidase and proinflammatory cytokines in the acute lung injury caused by phorbol myristate acetate (2008), J. Biomed. Sci., 15, 499-507.
[Kono 2008] Kono, T.; Okada, S.; Saito, M. Neutrophil elastase inhibitor, sivelestat sodium hydrate prevents ischemia-reperfusion injury in the rat bladder (2008), Mol. Cell. Biochem., 311, 87-92.
[Kumasaka 2008] Kumasaka, R.; Nakamura, N.; Fujita, T.; Murakami, R.; Shimada, M.; Osawa, H.; Yamabe, H.; Okumura, K. Beneficial effect of neutrophil elastase inhibitor on anti-Thy1.1 nephritis in rats (2008), Nephrology, 13, 27-32.
[Hagio 2008] Hagio, T.; Kishikawa, K.; Kawabata, K.; Tasaka, S.; Hashimoto, S.; Hasegawa, N.; Ishizaka, A. Inhibition of neutrophil elastase reduces lung injury and bacterial count in hamsters (2008), Pulm. Pharmacol. Ther., 21, 884-891.
[Kurtagic 2009] Kurtagic, E.; Jedrychowski, M.P.; Nugent, M.A. Neutrophil elastase cleaves VEGF to generate a VEGF fragment with altered activity (2009), Am. J. Physiol. Lung Cell Mol. Physiol., 296, L534-L546.
[Meng 2010] Meng, R.; Bridgman, R.; Toivio-Kinnucan, M.; Niemeyer, G.P.; Vernau, W.; Hock, T.; Lothrop, C.D. Neutrophil elastase-processing defect in cyclic hematopoietic dogs (2010), Exp. Hematol., 38, 104-115.
[Duvoix 2010] Duvoix, A.; Mackay, R.M.; Henderson, N.; McGreal, E.; Postle, A.; Reid, K.; Clark, H. Physiological concentration of calcium inhibits elastase-induced cleavage of a functional recombinant fragment of surfactant protein D (2010), Immunobiology, 216, 72-79.
[Akiyama 2010] Akiyama, D.; Hara, T.; Yoshitomi, O.; Maekawa, T.; Cho, S.; Sumikawa, K. Postischemic infusion of sivelestat sodium hydrate, a selective neutrophil elastase inhibitor, protects against myocardial stunning in swine (2010), J. Anesth., 24, 575-581.
[Nakano 2009] Nakano, Y.; Kondo, T.; Matsuo, R.; Murata, S.; Fukunaga, K.; Ohkohchi, N. Prevention of leukocyte activation by the neutrophil elastase inhibitor, sivelestat, in the hepatic microcirculation after ischemia-reperfusion (2009), J. Surg. Res., 155, 311-317.
[Kawai 2010] Kawai, M.; Harada, N.; Takeyama, H.; Okajima, K. Neutrophil elastase contributes to the development of ischemia/reperfusion-induced liver injury by decreasing the production of insulin-like growth factor-I in rats (2010), Transl. Res., 155, 294-304.
[Quintana-Hayashi 2017] Quintana-Hayashi, M.P.; Navabi, N.; Mahu, M.; Venkatakrishnan, V.; Fernandez, H.R.; Haesebrouck, F.; Pasmans, F.; Linden, S.K. Neutrophil elastase and interleukin 17 expressed in the pig colon during Brachyspira hyodysenteriae infection synergistically with the pathogen induce increased mucus transport speed and production via mitogen-activated protein kinase 3 (2017), Infect. Immun., 85, e00262-17 .